Regulon: ykkC-yxkD regulon
Species: Bacillus licheniformis DSM 13
Database: RegPrecise 3
Biological process: Multidrug resistance
Regulator family: RF00442
Regulog: ykkC-yxkD - Bacillales
Regulator type: RNA regulatory element
Size: 3 genes in 2 operons
Method: comparative genomics reconstruction; positions are relative to the first gene's start codon

Regulated operons:
- ykkC-ykkD. Element: TTAAAGTTTTCTAGG... at -162 (score 94.7). Genes: ykkC (BLi01409): Quaternary ammonium compound-resistance protein sugE; ykkD (BLi01410): Quaternary ammonium compound-resistance protein sugE.
- yxkD. Element: AAAGGTGGTTTTCTA... at -193 (score 84.7). Genes: yxkD (BLi04161): Membrane protein, putative.
